Jenner2018 - treatment of oncolytic virus (BioModels BIOMD0000000789)

Organism: Homo sapiens
Publication: PMID 29644518
Annotated as: NCIT:C62713

The paper describes a model of oncolytic virotherapy. Created by COPASI 4.26 (Build 213)
This model is described in the article: Mathematical Modelling of the Interaction Between Cancer Cells and an Oncolytic Virus: Insights into the Effects of Treatment Protocols Adrianne L. Jenner, Chae-Ok Yun, Peter S. Kim, Adelle C. F. Coster Bull Math Biol (2018) 80:1615–1629
Abstract: Oncolyticvirotherapyisanexperimentalcancertreatmentthatusesgenet- ically engineered viruses to target and kill cancer cells. One major limitation of this treatment is that virus particles are rapidly cleared by the immune system, preventing them from arriving at the tumour site. To improve virus survival and infectivity Kim et al. (Biomaterials 32(9):2314–2326, 2011) modified virus particles with the polymer polyethylene glycol (PEG) and the monoclonal antibody herceptin. Whilst PEG mod- ification appeared to improve plasma retention and initial infectivity, it also increased the virus particle arrival time. We derive a mathematical model that describes the inter- action between tumour cells and an oncolytic virus. We tune our model to represent the experimental data by Kim et al. (2011) and obtain optimised parameters. Our model provides a platform from which predictions may be made about the response of cancer growth to other treatment protocols beyond those in the experiments. Through model simulations, we find that the treatment protocol affects the outcome dramatically. We quantify the effects of dosage strategy as a function of tumour cell replication and tumour carrying capacity on the outcome of oncolytic virotherapy as a treatment. The relative significance of the modification of the virus and the crucial role it plays in optimising treatment efficacy are explored.

Compartments: tme (size 1) NCIT:C94498

Species
- V: initial 0; NCIT:C717. oncolytic virus
- S: initial 2.51e+08; CL:0001063. susceptible cell non infected
- I: initial 0; CL:0001063. infected cell
- T: initial 2.51e+08; fixed; CL:0001063. total tumor cell

Reactions
1. virus burst: (nothing) => V
   modifier: I
   rate = tme * burst(a, di, I)
2. virus decay: V => (nothing)
   rate = tme * dv * V
3. tumor growth: (nothing) => S
   rate = tme * tg(r, L, S)
   GO:0008283
4. tumor infection: S => I
   modifiers: V, T
   rate = tme * inf(b, S, V, T)
5. infected tumor death: I => (nothing)
   rate = tme * di * I
   GO:000821

Rules and equations
- T = I + S

Functions
- burst(a, di, I) = a * di * I
- tg(r, L, S) = r * S * ln(L / S)
- inf(b, S, V, T) = b * S * V / T

Parameters
V0 = 0 1; dv = 0 1/d; a = 0 1; di = 0 1/d; r = 0.037 1/d; L = 3.49e+09 1; b = 0 1/d; S0 = 2.51e+08 1

Initial assignments
- V = V0
- S = S0

Events
- virus treatment 1: when time >= 2, set V = 
- virus treatment 2: when time >= 4, set V = 